Hippo Signaling Pathway in Cancer: A Cell Cycle Perspective
The Hippo Signaling Pathway in Cancer: A Cell Cycle Perspective. Yi Xiao, et al. Cancers (Basel). 2021 Dec;13(24):6214. PMC8699626, F1

The Hippo pathway in Drosophila and Mammals. (A) The Drosophila Hippo pathway. The core kinase cascade of the Drosophila Hippo pathway consists of Hpo, Sav, Wts, Mats, and Yki. When the Hippo pathway is activated, Yki is phosphorylated and sequestered in the cytoplasm. Otherwise, Yki localizes to the nucleus and binds Sd to stimulate gene transcription. Many elements are involved in the direct interaction with the core components to regulate the Drosophila Hippo pathway, including Tao, dRASSF, Kibra–Ex–Mer complex, Hppy/Msn, dJub, Zyx, and Fry–Trc complex. (B) The mammalian Hippo pathway. The core of the mammalian Hippo pathway is comprised of MST1/2, SAV1, LATS1/2, MOB1, and YAP/TAZ. When the mammalian Hippo pathway is on, YAP/TAZ are phosphorylated and are either retained in the cytosol or targeted for degradation. When the mammalian Hippo pathway is off, YAP/TAZ translocate to the nucleus to activate TEAD for gene transcription. The extended elements in the mammalian Hippo pathway include TAOKs, RASSF1A, KIBRA–FRMD–NF2 complex, MAP4Ks, Ajuba, Zyxin, and Furry-NDR1/2 complex.

Possible Homo sapiens genes, matched automatically to the figure's text: ZYX, MSN, FRY, NF2, AJUBA, MST1, LATS2
